MNXR115826: dephosphorylation of isocitrate dehydrogenase enzyme

Reaction: a phosphorylated isocitrate dehydrogenase (MNXM11908) + H2O (WATER) = an isocitrate dehydrogenase (MNXM11913) + phosphate (MNXM9)
Not balanced or not checked.
EC numbers: 3.1.3; 3.1.3.-

The same reaction in each source database:
- MetaCyc DEPHOSICITDEHASE-RXN (dephosphorylation of isocitrate dehydrogenase enzyme): a phosphorylated isocitrate dehydrogenase + H2O => an isocitrate dehydrogenase + phosphate
- ModelSEED rxn19463 (dephosphorylation of isocitrate dehydrogenase enzyme; DEPHOSICITDEHASE-RXN.c): H2O + Iso-Cit = Phosphate + isocitrate-dehydrogenase
